Drug: Moxonidine (USAN/INN)
KEGG drug D05087
Also called: Cynt (TN)

Properties:
* Formula: C9H12ClN5O
* Exact mass: 241.0730
* Mol weight: 241.68

Efficacy:
* Antihypertensive

Targets:
* ADRA2

Pathways of the targets:
* cGMP-PKG signaling pathway (hsa04022)
* Neuroactive ligand-receptor interaction (hsa04080)

Class:
* Cardiovascular agent
* DG01738  Centrally-acting antiadrenergic

Classification:
* Anatomical Therapeutic Chemical (ATC) classification > C CARDIOVASCULAR SYSTEM > C02 ANTIHYPERTENSIVES > C02A ANTIADRENERGIC AGENTS, CENTRALLY ACTING > C02AC Imidazoline receptor agonists > C02AC05 Moxonidine
* Drug groups > Cardiovascular agent > DG01738  Centrally-acting antiadrenergic
* Target-based classification of drugs > G Protein-coupled receptors > Rhodopsin family > Adrenaline > ADRA2

Comment:
* Imidazoline (clonidine type) derivative
* Treatment of congestive heart failure, Treatment of type 2 diabetes (centrally acting sympatholytic)
* Same as: C07451
* ATC code: C02AC05

Cross-references:
* CAS: 75438-57-2
* PubChem: 47206814
* LigandBox: D05087
* NIKKAJI: J32.886C
